NUP188
Organism: Homo sapiens
Identifier: Q5SRE5
Protein name: Nucleoporin NUP188

Regulation collected from pathway and interaction resources:
Signalling regulators without a cited paper, each activates NUP188: RCC1 [Wang]
AR (Androgen receptor) regulates transcription of NUP188 [HTRIdb; PMID 20610535]
USF1 (Upstream stimulatory factor 1) induces transcription of NUP188 [DoRothEA-A, ENCODE-proximal, HOCOMOCO, JASPAR, ORegAnno, DoRothEA confidence A; PMID 22951020]
Binding partners, no direction known: NUP155 [HINT, Wang; PMID 27081072, 35679397]; NUP205 [HINT, Wang; PMID 35679397]; NUP93 [HINT, Wang; PMID 35679397]; NUP98 [HINT, Wang; PMID 35679397, 35679425]

Intercellular roles and location: intracellular, transmembrane